Target: CCDC77
Organism: Homo sapiens
Identifier: Q9BR77
Protein name: Coiled-coil domain-containing protein 77

Regulation collected from pathway and interaction resources:
STAT6 (Signal transducer and activator of transcription 6) regulates transcription of CCDC77 [PAZAR; PMID 21828071]
Small molecules without a cited paper, each acts on CCDC77: 60953 [CancerDrugsDB]

Intercellular roles and location: intracellular